Reaction catalysed:
- (2E,6E)-farnesyl diphosphate = (+)-cubenene + diphosphate
Rhea reactions: (2E,6E)-farnesyl diphosphate = (+)-cubenene + diphosphate (RHEA:29475)

This is EC 4.2.3.63, (+)-cubenene synthase.
Class: Lyases (EC 4.-.-.-) > Carbon-oxygen lyases (EC 4.2.-.-) > Acting on phosphates (EC 4.2.3.-)
